2-dehydro-3-deoxyphosphooctonate aldolase (gene KDSA, UniProt Q6G026, HMDBP13836); also called 3-deoxy-D-manno-octulosonic acid 8-phosphate synthase, KDO-8-phosphate synthase, Phospho-2-dehydro-3-deoxyoctonate aldolase, KDO 8-P synthase, KDOPS

Organism: Bartonella quintana str. Toulouse
EC: 2.5.1.55
Domains: DAHP_synth_1 (PF00793)

Pathways
3-deoxy-D-manno-octulosonate biosynthesis; Lipopolysaccharide biosynthesis (map00540)

Associated metabolites
Lipopolysaccharide

Gene Ontology
Biological process: keto-3-deoxy-D-manno-octulosonic acid biosynthetic process
Cellular component: cytoplasm
Molecular function: 3-deoxy-8-phosphooctulonate synthase activity

References
PMID 15210978